Grin2b (glutamate receptor, ionotropic, NMDA2B (epsilon 2))
Mus musculus, PhosphoSitePlus regulatory sites

Protein type: Channel, calcium; Channel, ligand-gated; Membrane protein, integral; Membrane protein, multi-pass
UniProt: Q01097

Modified sites with a known effect (4):
- Y1070 phosphorylation: ISTHTVTyGNIEGNA | domain NMDAR2_C | function: molecular association, regulation; phosphorylation | process: neural plasticity; signaling pathway regulation | protein binding: Fyn (induced) | note: induces phosphorylation at Y1472, regulates mTOR signaling; regulated by synaptic activity | PMID 26229100; 34433031
- S1116 phosphorylation: YRRRPPRsPDHKRYF | domain NMDAR2_C | function: receptor internalization, induced | protein binding: CDK5 (induced) | note: disruption of interaction facilitates synaptic transmission and ehancement of fear memory | PMID 24607229
- S1303 phosphorylation: NKLRRQHsYDTFVDL | domain NMDAR2_C | function: activity, induced; molecular association, regulation; receptor desensitization, altered; receptor internalization, inhibited | process: neural plasticity; signaling pathway regulation | protein binding: NMDAR1 (induced); DAPK1 (induced) | PMID 20141836; 24038144; 28614711; 30916039; 31981057; 32358047; 33157174; 33250715
- Y1472 phosphorylation: GSSNGHVyEKLSSIE | domain NMDAR2_C | function: activity, induced; receptor desensitization, altered; receptor internalization, altered; intracellular localization; phosphorylation | process: neural plasticity; cell adhesion, induced; signaling pathway regulation | PMID 16190898; 16710293; 20427654; 26279570; 30916039; 33975959; 34433031; 34679709; 35536885
